A KEGG ortholog group

Pathways
* cAMP signaling pathway (map04024)
* Cytokine-cytokine receptor interaction (map04060)
* Hormone signaling (map04081)
* TGF-beta signaling pathway (map04350)
* Hippo signaling pathway (map04390)
* map04900 (map04900)

Diseases
* Persistent Mullerian duct syndrome (H00609)

Functional classification
* KEGG Orthology (KO) > Brite Hierarchies > Protein families: signaling and cellular processes > Cytokines and neuropeptides
* Cytokines and neuropeptides > Cytokines > Transforming growth factors (RSTK binding)

This ortholog is anti-mullerian hormone.
KEGG ortholog K04665
Symbol: AMH

Genes in model organisms
* Homo sapiens (human): AMH
* Mus musculus (house mouse): Amh
* Rattus norvegicus (rat): Amh
* Danio rerio (zebrafish): amh

References
* Katoh Y and Katoh M. Comparative integromics on BMP/GDF family. Int J Mol Med 17:951-5 (2006) doi:10.3892/ijmm.17.5.951
* Cate RL et al. Isolation of the bovine and human genes for Mullerian inhibiting substance and expression of the human gene in animal cells. Cell 45:685-98 (1986) PMID:3754790
